Caption: The biosynthetic pathway of monacolin K. MokA: polyketide synthase; MokB: polyketide synthase; MokC: P450 monooxygenase; MokD: oxidoreductase; MokE: enoyl reductase; MokF: transesterase
Paper: The Role of Enoyl Reductase in the Monacolin K Biosynthesis Pathway in Monascus spp. Tingting Yao, et al. J Fungi (Basel). 2025 Mar;11(3). PMC11943018, F2
Pathway figure: Biosynthetic pathway of monacolin K
